Regulon: NrdR regulon
Species: Streptomyces scabiei 87.22
Database: RegPrecise 3
Biological process: Deoxyribonucleotide biosynthesis
Effector: Deoxyribonucleotides
Regulator family: NrdR
Regulator locus tag: SCAB_24641
Regulog: NrdR - Streptomycetaceae
Regulator type: Transcription factor
Regulation mode: repressor
Size: 4 genes in 2 operons
Method: comparative genomics reconstruction; positions are relative to the first gene's start codon

Regulated operons:
- nrdA-nrdB. Sites: ACACAACATGTGGGGG at -300 (score 5); GCACTAGATGTATGCT at -269 (score 3.6). Genes: nrdA (SCAB_30261): Ribonucleotide reductase of class Ia (aerobic), alpha subunit (EC 1.17.4.1); nrdB (SCAB_30271): Ribonucleotide reductase of class Ia (aerobic), beta subunit (EC 1.17.4.1).
- nrdR-nrdJ. Sites: GCCCTACATGTAGTGC at -155 (score 5); AGCCCAGAAGTTGTGG at -124 (score 3.7). Genes: nrdR (SCAB_24641): Ribonucleotide reductase transcriptional regulator NrdR; nrdJ (SCAB_24631): Ribonucleotide reductase of class II (coenzyme B12-dependent) (EC 1.17.4.1).
